PAPPA
Organism: Homo sapiens
Identifier: Q13219
Protein name: Pappalysin-1

Regulation collected from pathway and interaction resources:
- Signalling regulators without a cited paper, each inhibits PAPPA: IFNG, PPARG [Wang]
- Signalling regulators without a cited paper, each activates PAPPA: TNF [Wang]
- AR (Androgen receptor) regulates transcription of PAPPA [HTRIdb; PMID 20610535]
- hsa-miR-214 targets the mRNA of PAPPA [miRTarBase; PMID 23929716]
- hsa-miR-490 targets the mRNA of PAPPA [miRTarBase; PMID 23821525]
- Binding partners, no direction known: ATF7IP [HPRD, SPIKE; PMID 15231748]; PAPPA [HINT, HPRD; PMID 10913121, 36127359, 36257932, 36550107]; PRG2 [BioGRID, HINT, HPRD; PMID 10913121, 12421832, 7685339, 36550107]; SKIL [HPRD, SPIKE; PMID 15231748]; SMAD2 [HPRD, SPIKE; PMID 15231748]; SMAD3 [HPRD, SPIKE; PMID 15231748]; SMAD9 [HPRD, SPIKE; PMID 15231748]

Intercellular roles and location: ecm, ecm regulator, extracellular, intracellular, secreted